Gm14376 mouse PMID:37236343
GO-CAM causal activity model. Organism: Mus musculus.

Activities:
1. activity of Gm14376 [direct assay: PMID 37236343]
   occurs in: dorsal root ganglion [PMID 37236343]
   is causally upstream of or within response to pain [direct assay: PMID 37236343]
2. activity of Gm14376 [direct assay: PMID 37236343]
   occurs in: dorsal root ganglion [PMID 37236343]
   is causally upstream of or within response to wounding [direct assay: PMID 37236343]
3. activity of Gm14376 [direct assay: PMID 37236343]
   is causally upstream of or within phosphatidylinositol 3-kinase/protein kinase B signal transduction [direct assay: PMID 37236343]
4. activity of Gm14376 [direct assay: PMID 37236343]
   is causally upstream of or within sensory perception of pain [direct assay: PMID 37236343]
5. activity of Gm14376 [direct assay: PMID 37236343]
   is causally upstream of or within gene expression [direct assay: PMID 37236343]

Gene products: Gm14376